Possible Homo sapiens genes, matched automatically to the figure's text: IL1B, BAX, BCL2

Caption: Schematic diagram showing apoptotic and ROS signaling pathway induced by IL-1β in articular chondrocytes.
Paper: Aucubin Protects Chondrocytes Against IL-1β-Induced Apoptosis In Vitro And Inhibits Osteoarthritis In Mice Model. Bo-wei Wang, et al. Drug Des Devel Ther. 2019;13:3529-3538. PMC6791845, F7
Pathway figure: Schematic diagram showing apoptotic and ROS signaling pathway induced by IL-1B in articular chondrocytes
